Target: B3GALNT2
Organism: Homo sapiens
Identifier: Q8NCR0
Protein name: UDP-GalNAc:beta-1,3-N-acetylgalactosaminyltransferase 2

Regulation collected from pathway and interaction resources:
1. AR (Androgen receptor) regulates transcription of B3GALNT2 [HTRIdb; PMID 20610535]
2. FOXP3 (Forkhead box protein P3) regulates transcription of B3GALNT2 [HTRIdb; PMID 20554955]

Intercellular roles and location: intracellular, transmembrane